Relations of Homo sapiens RNA5SP451 in Comparative Toxicogenomics Database, through Pathway Commons

RNA5SP451 is affected by Polystyrenes [PMID 25102311].